Operon: sigX to rsiX operon
Species: Bacillus subtilis 168
Database: SubtiWiki

Genes in order:
1. sigX (BSU_23100): RNA polymerase ECF-type sigma factor SigX
2. rsiX (BSU_23090): anti-SigX

Sigma factor: sigA, sigX
Activated by: yvrHb
